tianma gouteng yin
Homo sapiens, Comparative Toxicogenomics Database, MeSH C574204

Tianma gouteng yin results in increased expression of mRNA:
- ALG6, CLIP4, GSDME, F2RL2, GCLM, HDLBP, HMOX1, KRT10-AS1, MAP2K1, ME1, NQO1, OSGIN1, PTPN13, SKAP2, SNX5, SOX5 (PMID 35701726)

Tianma gouteng yin results in decreased expression of mRNA:
- GNGT1, KRTAP2-3, PLCZ1, SMC6, XKRY (PMID 35701726)

Effects on cell and tissue processes:
- Ascorbic Acid inhibits the reaction [tianma gouteng yin results in increased negative regulation of oligodendrocyte differentiation], in Brain (PMID 35701726)
- tianma gouteng yin results in increased negative regulation of oligodendrocyte differentiation, in Brain (PMID 35701726)
- tianma gouteng yin results in increased reactive oxygen species biosynthetic process, in Brain (PMID 35701726)
